10q11.21q11.23 copy number variation syndrome
Organism: Homo sapiens. WikiPathways WP5352.
Classified as: disease pathway

10q11.21q11.23 copy number variation (CNV) syndrome is a rare genetic disorder caused by a deletion or duplication of genetic material on chromosome 10. The exact genetic location chr10:49,390,199-51,058,796 (GRCh37) was taken from Kirov et al. 2014 and literature cited there.

How the pathway is wired:
- MAPK8 stimulates ATF2 (PMID 7535770)
- MAPK8 stimulates NLRP3 (PMID 28943315)
- MAPK8 stimulates SIRT6 (PMID 27568560)
- MAPK8 stimulates EIF4ENIF1 (inhibited by oxidative stress; PMID 22966201)
- MAPK8 stimulates JUND (inhibited by MEN1; PMID 22327296)
- MAPK8 inhibits HSF1 (PMID 10747973)
- MAPK8 stimulates CLOCK:ARNTL (BMAL1) complex (PMID 22441692)
- MAPK8 stimulates (ITCH, SIRT1, HSF4, ELK1) (PMID 20027304, 16581800, 17296730)
- MAPK8 inhibits BCL2 (PMID 18570871)
- ARHGAP22 leads to Unknown function
- WDFY4 leads to Involved in immune system
- C10orf71 leads to Unknown function
- DRGX binds RGMB (PMID 23744777)
- RGMB binds NEO1 (PMID 23744777)
- RGMB binds GDF5 (PMID 32576689)
- RGMB binds BMP2 (PMID 25938661)
- RGMB inhibits [Neurite outgrowth] (PMID 19324014)
- NEO1 binds BMP2 (PMID 18335997)
- BMP2 stimulates [BMP signaling] (PMID 15064755)
- GDF5 binds BMPR1B (PMID 24098149)
- GDF5 binds BMPR1A (PMID 24098149)
- GDF5 binds NOG (PMID 24098149)
- BMPR1B stimulates SMAD1:SMAD5:SMAD9 complex (PMID 21976273)
- SMAD1:SMAD5:SMAD9 complex stimulates Chondrogenic tissue differentiation (PMID 25092592)
- BMPR1A stimulates SMAD1:SMAD5:SMAD9 complex (PMID 21976273)
- NOG inhibits Chondrogenic tissue differentiation (PMID 21976273)
- TMEM273 leads to Unknown function
- FAM170B leads to Unknown function
- VSTM4 leads to Unknown function
- LRRC18 is converted to Unknown function
- CDH1 stimulates FRMPD2 (PMID 19706687)
- FRMPD2 binds Phosphatidylinositol 3,4-bisphosphate (PMID 19706687)
- OGDHL binds OGDHL:DLST:DLD complex
- OGDHL:DLST:DLD complex inhibits [Cell proliferation] (PMID 23152800)
- OGDHL:DLST:DLD complex stimulates [Apoptosis] (PMID 31175094)
- C10orf53 leads to Unknown function
- ERCC6 stimulates [Nucleotide excision repair] (PMID 26620705)
- ERCC6 binds ERCC5 (PMID 16246722)
- ERCC6 inhibits [Non-homologous end joining] (PMID 25820262)
- ERCC6 binds UVSSA (PMID 22466612)
- ERCC6 binds ELOA (PMID 28292928)
- ERCC6 binds CUL5 (PMID 28292928)
- ERCC6 binds RIF1 (PMID 29203878)
- ERCC6 binds SMARCA5:MYO1C:BAZ1B:MYBBP1A:SF3B1:DDX21:B-WICH chromatin remodeling complex:DEK:ERCC6 complex (PMID 16603771)
- ERCC6 binds SMARCC2:SMARCB1 complex (PMID 24874740)
- ERCC6 binds ERCC8 (PMID 16751180)
- [Non-homologous end joining] stimulates [Homologous recombination (during the S/G2 phases)] (PMID 25820262)
- (H⁺, 2-oxoglutarate, (R)-N6-lipoyl-L-lysine residue) is converted to (CO₂, (R)-N6-(S8-succinyldihydrolipoyl)-L-lysine residue) (catalysed by OGDHL:DLST:DLD complex; PMID 18783430)
- (Acetyl CoA, Choline) is converted to (Acetylcholine, CoA) (catalysed by CHAT; Rhea 18821; PMID 17144655)
- PCNA stimulates PARG (PMID 21398629)
- PCNA stimulates [DNA damage response] (PMID 24939902, 21398629)
- PARG stimulates KDM4D (PMID 23102699)
- PARG leads to [DNA damage response]
- Acetylcholine leads to Acetylcholine [vesicle] (catalysed by SLC18A3; PMID 20225888, 8910293)
- Serotonin leads to Serotonin [vesicle] (catalysed by SLC18A3; PMID 20225888, 8910293)
- (H₂O, poly[(1''→2')-ADP-α-D-ribose]) is converted to (ADP-D-ribose, poly[(1''→2')-ADP-α-D-ribose]) (catalysed by PARG; Rhea 52216; PMID 21892188)

Also drawn, without a connecting line: MIR4294

Members (61): MIR4294, UVSSA, FAM170B, ITCH, SIRT1, NOG, HSF1, MEN1, BCL2, SMAD1, SMARCA5, LRRC18, MYO1C, MAPK8, BAZ1B, RGMB, KDM4D, RIF1, GDF5, NEO1, MYBBP1A, BMPR1A, PCNA, SF3B1, EIF4ENIF1, ARHGAP22, SMARCC2, DDX21, C10orf53, WDFY4, OGDHL, CLOCK, NLRP3, PARG, TMEM273, ERCC5, C10orf71, BMAL1, DEK, ERCC6, SMAD5, ELOA, ERCC8, JUND, DLST, CHAT, SLC18A3, SIRT6, CDH1, CUL5, VSTM4, HSF4, FRMPD2, BMP2, BMPR1B, DRGX, SMAD9, SMARCB1, ELK1, ATF2, DLD

Compounds: Acetylcholine (CHEBI:15355), Phosphatidylinositol 3,4-bisphosphate (PubChem-compound 643960), CoA (CHEBI:57287), Acetyl CoA (HMDB0247926), CO₂ (CHEBI:16526), Choline (CHEBI:15354), Serotonin (CHEBI:350546), H⁺ (CHEBI:15378), (R)-N6-(S8-succinyldihydrolipoyl)-L-lysine residue (CHEBI:83120), 2-oxoglutarate (CHEBI:16810), (R)-N6-lipoyl-L-lysine residue (CHEBI:83099), H₂O (CHEBI:15377), ADP-D-ribose (CHEBI:57967), poly[(1''→2')-ADP-α-D-ribose] (ChEBI 142512), poly[(1''→2')-ADP-α-D-ribose] (CHEBI:16923)

Linked pathways: Cell proliferation; Nucleotide excision repair; Non-homologous end joining; BMP signaling; Apoptosis; DNA damage response; Neurite outgrowth; Homologous recombination (during the S/G2 phases)
Diagram labels: Vesicle
References:
- Lee JH et al. (2019) Parkinson's disease-associated LRRK2-G2019S mutant acts through regulation of SERCA activity to control ER stress in astrocytes. Acta Neuropathol Commun. PMID 31046837
- Sarker AH et al. (2005) Recognition of RNA polymerase II and transcription bubbles by XPG, CSB, and TFIIH: insights for transcription-coupled repair and Cockayne Syndrome. Mol Cell. PMID 16246722
- Gromley A et al. (2003) A novel human protein of the maternal centriole is required for the final stages of cytokinesis and entry into S phase. J Cell Biol. PMID 12732615
- Hirano Y et al. (2006) Cooperation of multiple chaperones required for the assembly of mammalian 20S proteasomes. Mol Cell. PMID 17189198
- Malinauskas T et al. (2020) Repulsive guidance molecules lock growth differentiation factor 5 in an inhibitory complex. Proc Natl Acad Sci U S A. PMID 32576689
- Steger M et al. (2016) Phosphoproteomics reveals that Parkinson's disease kinase LRRK2 regulates a subset of Rab GTPases. Elife. PMID 26824392
- Wu SF et al. (2020) RIG-I regulates myeloid differentiation by promoting TRIM25-mediated ISGylation. Proc Natl Acad Sci U S A. PMID 32513696
- Khare P et al. (2010) Possible important pair of acidic residues in vesicular acetylcholine transporter. Biochemistry. PMID 20225888
- Liu X et al. (2009) Repulsive guidance molecule b inhibits neurite growth and is increased after spinal cord injury. Biochem Biophys Res Commun. PMID 19324014
- Theisen DJ et al. (2018) WDFY4 is required for cross-presentation in response to viral and tumor antigens. Science. PMID 30409884
- Huttlin EL et al. (2017) Architecture of the human interactome defines protein communities and disease networks. Nature. PMID 28514442
- Zhang P et al. (2010) Gene expression profiles in the PC-3 human prostate cancer cells induced by NKX3.1. Mol Biol Rep. PMID 19462257
- Weems JC et al. (2017) Cockayne syndrome B protein regulates recruitment of the Elongin A ubiquitin ligase to sites of DNA damage. J Biol Chem. PMID 28292928
- Gupta GD et al. (2015) A Dynamic Protein Interaction Landscape of the Human Centrosome-Cilium Interface. Cell. PMID 26638075
- Hierro A et al. (2007) Functional architecture of the retromer cargo-recognition complex. Nature. PMID 17891154
- Sharifi R et al. (2013) Deficiency of terminal ADP-ribose protein glycohydrolase TARG1/C6orf130 in neurodegenerative disease. EMBO J. PMID 23481255
- Luck K et al. (2020) A reference map of the human binary protein interactome. Nature. PMID 32296183
- Root AW (2008) Disorders of Bone Mineral Metabolism: Normal Homeostasis Pediatric Endocrinology (Third Edition).. PMID NA
- Wilson LS et al. (2008) Compartmentation and compartment-specific regulation of PDE5 by protein kinase G allows selective cGMP-mediated regulation of platelet functions. Proc Natl Acad Sci U S A. PMID 18757735
- Ternes P et al. (2009) Sphingomyelin synthase SMS2 displays dual activity as ceramide phosphoethanolamine synthase. J Lipid Res. PMID 19454763
- Wan C et al. (2015) Panorama of ancient metazoan macromolecular complexes. Nature. PMID 26344197
- Song J et al. (2015) PARP2 Is the Predominant Poly(ADP-Ribose) Polymerase in Arabidopsis DNA Damage and Immune Responses. PLoS Genet. PMID 25950582
- Fragoza R et al. (2019) Extensive disruption of protein interactions by genetic variants across the allele frequency spectrum in human populations. Nat Commun. PMID 31515488
- Wang Z et al. (2012) The mitochondrial phosphatase PGAM5 functions at the convergence point of multiple necrotic death pathways. Cell. PMID 22265414
- Ribeiro FM et al. (2007) SEC14-like protein 1 interacts with cholinergic transporters. Neurochem Int. PMID 17092608
- Bell CH et al. (2013) Structure of the repulsive guidance molecule (RGM)-neogenin signaling hub. Science. PMID 23744777
- Nasrin N et al. (2009) JNK1 phosphorylates SIRT1 and promotes its enzymatic activity. PLoS One. PMID 20027304
- von Blume J et al. (2007) Phosphorylation at Ser244 by CK1 determines nuclear localization and substrate targeting of PKD2. EMBO J. PMID 17962809
- Triantafilou K et al. (2001) A CD14-independent LPS receptor cluster. Nat Immunol. PMID 11276205
- El Bawab S et al. (2001) Biochemical characterization of the reverse activity of rat brain ceramidase. A CoA-independent and fumonisin B1-insensitive ceramide synthase. J Biol Chem. PMID 11278489
- Masuda Y et al. (2001) Dlxin-1, a novel protein that binds Dlx5 and regulates its transcriptional function. J Biol Chem. PMID 11084035
- Sturany S et al. (2002) Mechanism of activation of protein kinase D2(PKD2) by the CCK(B)/gastrin receptor. J Biol Chem. PMID 12058027
- Dai R et al. (2000) c-Jun NH2-terminal kinase targeting and phosphorylation of heat shock factor-1 suppress its transcriptional activity. J Biol Chem. PMID 10747973
- Cargnello M et al. (2012) Phosphorylation of the eukaryotic translation initiation factor 4E-transporter (4E-T) by c-Jun N-terminal kinase promotes stress-dependent P-body assembly. Mol Cell Biol. PMID 22966201
- Rusu V et al. (2017) Type 2 Diabetes Variants Disrupt Function of SLC16A11 through Two Distinct Mechanisms. Cell. PMID 28666119
- Sgarra R et al. (2008) Interaction proteomics of the HMGA chromatin architectural factors. Proteomics. PMID 18850631
- Pourhaghighi R et al. (2020) BraInMap Elucidates the Macromolecular Connectivity Landscape of Mammalian Brain. Cell Syst. PMID 32325033
- Mooney SM et al. (2010) Sumoylation of p68 and p72 RNA helicases affects protein stability and transactivation potential. Biochemistry. PMID 19995069
- Degenkolbe E et al. (2013) A GDF5 point mutation strikes twice--causing BDA1 and SYNS2. PLoS Genet. PMID 24098149
- Zach S et al. (2010) Signal transduction protein array analysis links LRRK2 to Ste20 kinases and PKC zeta that modulate neuronal plasticity. PLoS One. PMID 20949042
- Liu Y et al. (2019) A Novel Oxoglutarate Dehydrogenase-Like Mediated miR-214/TWIST1 Negative Feedback Loop Inhibits Pancreatic Cancer Growth and Metastasis. Clin Cancer Res. PMID 31175094
- Deloukas P et al. (2004) The DNA sequence and comparative analysis of human chromosome 10. Nature. PMID 15164054
- Schlossmann J et al. (2000) Regulation of intracellular calcium by a signalling complex of IRAG, IP3 receptor and cGMP kinase Ibeta. Nature. PMID 10724174
- Yang F et al. (2008) Neogenin interacts with hemojuvelin through its two membrane-proximal fibronectin type III domains. Biochemistry. PMID 18335997
- Waterham HR et al. (2007) A lethal defect of mitochondrial and peroxisomal fission. N Engl J Med. PMID 17460227
- Yamaoka S et al. (2004) Expression cloning of a human cDNA restoring sphingomyelin synthesis and cell growth in sphingomyelin synthase-defective lymphoid cells. J Biol Chem. PMID 14976195
- Blanc V et al. (2001) Identification of GRY-RBP as an apolipoprotein B RNA-binding proteinthat interacts with both apobec-1 and apobec-1 complementation factor to modulate C to U editing. J Biol Chem. PMID 11134005
- Ciaffardini F et al. (2014) The cockayne syndrome B protein is essential for neuronal differentiation and neuritogenesis. Cell Death Dis. PMID 24874740
- Pisareva VP et al. (2011) Dissociation by Pelota, Hbs1 and ABCE1 of mammalian vacant 80S ribosomes and stalled elongation complexes. EMBO J. PMID 21448132
- Huttlin EL et al. (2015) The BioPlex Network: A Systematic Exploration of the Human Interactome. Cell. PMID 26186194
- Schwaerzer GK et al. (2012) New insights into the molecular mechanism of multiple synostoses syndrome (SYNS): mutation within the GDF5 knuckle epitope causes noggin-resistance. J Bone Miner Res. PMID 21976273
- Hu Y et al. (2006) Association and regulation of heat shock transcription factor 4b with both extracellular signal-regulated kinase mitogen-activated protein kinase and dual-specificity tyrosine phosphatase DUSP26. Mol Cell Biol. PMID 16581800
- Groisman R et al. (2006) CSA-dependent degradation of CSB by the ubiquitin-proteasome pathway establishes a link between complementation factors of the Cockayne syndrome. Genes Dev. PMID 16751180
- Imoto M et al. (1998) Identification and functional characterization of a novel human protein highly related to the yeast dynamin-like GTPase Vps1p. J Cell Sci. PMID 9570752
- Tuteja N et al. (1994) Human DNA helicase II: a novel DNA unwinding enzyme identified as the Ku autoantigen. EMBO J. PMID 7957065
- Huang J et al. (2012) The same pocket in menin binds both MLL and JUND but has opposite effects on transcription. Nature. PMID 22327296
- Rzechorzek NJ et al. (2020) CryoEM structures of human CMG-ATPγS-DNA and CMG-AND-1 complexes. Nucleic Acids Res. PMID 32453425
- Slade D et al. (2011) The structure and catalytic mechanismof a poly(ADP-ribose) glycohydrolase. Nature. PMID 21892188
- Li Y et al. (2021) Deficiency in WDFY4 reduces the number of CD8(+) T cells via reactive oxygen species-induced apoptosis. Mol Immunol. PMID 34482201
- Harbour ME et al. (2012) Recruitment of the endosomal WASH complex is mediated by the extended 'tail' of Fam21 binding to the retromer protein Vps35. Biochem J. PMID 22070227
- Trego KS et al. (2016) Non-catalytic Roles for XPG with BRCA1 and BRCA2 in Homologous Recombination and Genome Stability. Mol Cell. PMID 26833090
- Mortusewicz O et al. (2011) PARG is recruited to DNA damage sites through poly(ADP-ribose)- and PCNA-dependent mechanisms. Nucleic Acids Res. PMID 21398629
- Tani M et al. (2005) Mechanisms of sphingosine and sphingosine 1-phosphate generation in human platelets. J Lipid Res. PMID 16061940
- Tsuchimoto D et al. (2001) Human APE2 protein is mostly localized in the nuclei and to some extent in the mitochondria, while nuclear APE2 is partly associated with proliferating cell nuclear antigen. Nucleic Acids Res. PMID 11376153
- Tafesse FG et al. (2007) Both sphingomyelin synthases SMS1 and SMS2 are required for sphingomyelin homeostasis and growth in human HeLa cells. J Biol Chem. PMID 17449912
- Schreiber V et al. (2002) Poly(ADP-ribose) polymerase-2 (PARP-2) is required for efficient base excision DNA repair in association with PARP-1 and XRCC1. J Biol Chem. PMID 11948190
- Bessho T (1999) Nucleotide excision repair 3' endonuclease XPG stimulates the activity of base excision repairenzyme thymine glycol DNA glycosylase. Nucleic Acids Res. PMID 9927729
- Li MT et al. (2013) Negative regulation of RIG-I-mediated innate antiviral signaling by SEC14L1. J Virol. PMID 23843640
- Batenburg NL et al. (2017) ATM and CDK2 control chromatin remodeler CSB to inhibit RIF1 in DSB repair pathway choice. Nat Commun. PMID 29203878
- Wenger J et al. (2013) Functional mapping of human dynamin-1-like GTPase domain based on x-ray structure analyses. PLoS One. PMID 23977156
- Koirala S et al. (2013) Interchangeable adaptors regulate mitochondrial dynamin assembly for membrane scission. Proc Natl Acad Sci U S A. PMID 23530241
- Harbour ME et al. (2010) The cargo-selective retromer complex is a recruiting hub for protein complexes that regulate endosomal tubule dynamics. J Cell Sci. PMID 20923837
- Healey EG et al. (2015) Repulsive guidance molecule is a structural bridge between neogenin and bone morphogenetic protein. Nat Struct Mol Biol. PMID 25938661
- Stange K et al. (2014) Molecular analysis of two novel missense mutations in the GDF5 proregion that reduce protein activity and are associated with brachydactyly type C. J Mol Biol. PMID 25092592
- Sen T et al. (2012) OGDHL is a modifier of AKT-dependent signaling and NF-κB function. PLoS One. PMID 23152800
- Hu LZ et al. (2019) EPIC: software toolkit for elution profile-based inference of protein complexes. Nat Methods. PMID 31308550
- Kim AR et al. (2006) Substrate binding and catalytic mechanism of human choline acetyltransferase. Biochemistry. PMID 17144655
- Burley SK et al. (2019) RCSB Protein Data Bank: biological macromolecular structures enabling research and education in fundamental biology, biomedicine, biotechnology and energy. Nucleic Acids Res. PMID 30357411
- Van Meter M et al. (2016) JNK Phosphorylates SIRT6 to Stimulate DNA Double-Strand Break Repair in Response to Oxidative Stress by Recruiting PARP1 to DNA Breaks. Cell Rep. PMID 27568560
- Cobbaut M et al. (2017) Differential regulation of PKD isoforms in oxidative stress conditions through phosphorylation of a conserved Tyr in the P+1 loop. Sci Rep. PMID 28428613
- Cavellán E et al. (2006) The WSTF-SNF2h chromatin remodeling complex interacts with several nuclear proteins in transcription. J Biol Chem. PMID 16603771
- Yue Y et al. (2018) VIRMA mediates preferential m(6)A mRNA methylation in 3'UTR and near stop codon and associates with alternative polyadenylation. Cell Discov. PMID 29507755
- Havugimana PC et al. (2012) A census of human soluble protein complexes. Cell. PMID 22939629
- Wozney JM et al. (1988) Novel regulators of bone formation: molecular clones and activities. Science. PMID 3201241
- Zavodszky E et al. (2014) Mutation in VPS35 associated with Parkinson's disease impairs WASH complex association and inhibits autophagy. Nat Commun. PMID 24819384
- Zhang X et al. (2012) Mutations in UVSSA cause UV-sensitive syndrome and destabilize ERCC6 in transcription-coupled DNA repair. Nat Genet. PMID 22466612
- Imam SZ et al. (2007) Cockayne syndrome protein B interacts with and is phosphorylated by c-Abl tyrosine kinase. Nucleic Acids Res. PMID 17626041
- Willis DM et al. (2002) Regulation of osteocalcin gene expression by a novel Ku antigen transcription factor complex. J Biol Chem. PMID 12145306
- Wei Y et al. (2008) JNK1-mediated phosphorylation of Bcl-2 regulates starvation-induced autophagy. Mol Cell. PMID 18570871
- Gudi T et al. (2000) NO activation of fos promoter elements requires nuclear translocation of G-kinase I and CREB phosphorylation but is independent of MAP kinase activation. Oncogene. PMID 11175347
- Sturany S et al. (2001) Molecular cloning and characterization of the human protein kinase D2. A novel member of the protein kinase D family of serine threonine kinases. J Biol Chem. PMID 11062248
- Wang T et al. (2015) Interaction of amyotrophic lateral sclerosis/frontotemporal lobar degeneration-associated fused-in-sarcoma with proteins involved in metabolic and protein degradation pathways. Neurobiol Aging. PMID 25192599
- Sin Y et al. (2016) The C-terminal Region and SUMOylation of Cockayne Syndrome Group B Protein Play Critical Roles in Transcription-coupled Nucleotide Excision Repair. J Biol Chem. PMID 26620705
- Adas F et al. (1999) Requirement for omega and (omega;-1)-hydroxylations of fatty acids by human cytochromes P450 2E1 and 4A11. J Lipid Res. PMID 10553002
- Li X et al. (2015) Proteomic analyses reveal distinct chromatin-associated and soluble transcription factor complexes. Mol Syst Biol. PMID 25609649
- Poulard C et al. (2014) JMJD6 regulates ERα methylation on arginine. PLoS One. PMID 24498420
- Keller S et al. (2004) Molecular recognition of BMP-2 and BMP receptor IA. Nat Struct Mol Biol. PMID 15064755
- Song N et al. (2017) NLRP3 Phosphorylation Is an Essential Priming Event for Inflammasome Activation. Mol Cell. PMID 28943315
- Huitema K et al. (2004) Identification of a family of animal sphingomyelin synthases. EMBO J. PMID 14685263
- Ding T et al. (2008) SMS overexpression and knockdown: impact on cellular sphingomyelin and diacylglycerol metabolism, and cell apoptosis. J Lipid Res. PMID 17982138
- Kiema TR et al. (2014) The crystal structure of human mitochondrial 3-ketoacyl-CoA thiolase (T1): insight into the reaction mechanism of its thiolase and thioesterase activities. Acta Crystallogr D Biol Crystallogr. PMID 25478839
- Huttlin EL et al. (2021) Dual proteome-scale networks reveal cell-specific remodeling of the human interactome. Cell. PMID 33961781
- Sugimoto M et al. (2008) The keratin-binding protein Albatross regulates polarization of epithelial cells. J Cell Biol. PMID 18838552
- Lau PP et al. (2001) Two-hybrid cloning identifies an RNA-binding protein, GRY-RBP, as a component of apobec-1 editosome. Biochem Biophys Res Commun. PMID 11352648
- Doyle JM et al. (2010) MAGE-RING protein complexes comprise a family of E3 ubiquitin ligases. Mol Cell. PMID 20864041
- Batenburg NL et al. (2015) Cockayne syndrome group B protein regulates DNA double-strand break repair and checkpoint activation. EMBO J. PMID 25820262
- Tanos BE et al. (2013) Centriole distal appendages promote membrane docking, leading to cilia initiation. Genes Dev. PMID 23348840
- Varoqui H et al. (1996) Active transport of acetylcholine by the human vesicular acetylcholine transporter. J Biol Chem. PMID 8910293
- Liu Y et al. (2019) Oncogenic functions of protein kinase D2 and D3 in regulating multiple cancer-related pathways in breast cancer. Cancer Med. PMID 30652415
- Serra RW et al. (2014) A KRAS-directed transcriptional silencing pathway that mediates the CpG island methylator phenotype. Elife. PMID 24623306
- Zhang L et al. (2007) Rev7/MAD2B links c-Jun N-terminal protein kinase pathway signaling to activation of the transcription factor Elk-1. Mol Cell Biol. PMID 17296730
- Gómez-Suaga P et al. (2012) Leucine-rich repeat kinase 2 regulates autophagy through a calcium-dependent pathway involving NAADP. Hum Mol Genet. PMID 22012985
- Stenzel N et al. (2009) PDZ-domain-directed basolateral targeting of the peripheral membrane protein FRMPD2 in epithelial cells. J Cell Sci. PMID 19706687
- Raingeaud J et al. (1995) Pro-inflammatory cytokines and environmental stress cause p38 mitogen-activated protein kinase activation by dual phosphorylation on tyrosine and threonine. J Biol Chem. PMID 7535770
- Wright RH et al. (2016) ADP-ribose-derived nuclear ATP synthesis by NUDIX5 is required for chromatin remodeling. Science. PMID 27257257
- Le May N et al. (2012) Poly (ADP-ribose) glycohydrolase regulates retinoic acid receptor-mediated gene expression. Mol Cell. PMID 23102699
- Graser S et al. (2007) Cep164, a novel centriole appendage protein required for primary cilium formation. J Cell Biol. PMID 17954613
- Bunik V et al. (2008) Novel isoenzyme of 2-oxoglutarate dehydrogenase is identified in brain, but not in heart. FEBS J. PMID 18783430
- Senatore E et al. (2021) The TBC1D31/praja2 complex controls primary ciliogenesis through PKA-directed OFD1 ubiquitylation. EMBO J. PMID 33934390
- Cazzalini O et al. (2014) CBP and p300 acetylate PCNA to link its degradation with nucleotide excision repair synthesis. Nucleic Acids Res. PMID 24939902
- Ohlsson L et al. (2007) Purification and characterization of human intestinal neutral ceramidase. Biochimie. PMID 17475390
- Identification of three novel proteins (SGSM1, 2, 3) which modulate small G protein (RAP and RAB)-mediated signaling pathway. . PMID 17509819
- Yoshitane H et al. (2012) JNK regulates the photic response of the mammalian circadian clock. EMBO Rep. PMID 22441692
- Tan-Sindhunata MB et al. (2015) Identification of a Dutch founder mutation in MUSK causing fetal akinesia deformation sequence. Eur J Hum Genet. PMID 25537362